IFT22: pathway-derived functional interactions
Reactome functional interaction network. Organism: Homo sapiens.

- IFT22 is functionally linked, without direction, to [same complex, shared input] CLUAP1, DYNC2H1, DYNC2I1, DYNC2I2, DYNC2LI1, DYNLL1, DYNLL2, DYNLRB1, DYNLRB2, IFT122, IFT140, IFT172, IFT20, IFT25, IFT27, IFT43, IFT46, IFT52, IFT56, IFT57, IFT70B, IFT74, IFT80, IFT81, IFT88, KIF3A, KIF3B, KIF3C, KIFAP3, TRAF3IP1, TTC21B, WDR19, WDR35.